# Fentin hydroxide
KEGG compound C18729
Also called: Fentin

[Properties]
Formula: C18H16OSn
Exact mass: 368.0223
Mol weight: 367.03

[Classification]
Pesticides > Pesticides > Fungicides > Organotin fungicides

[Cross-references]
CAS: 76-87-9
PubChem: 124489403
